RNF19A (ring finger protein 19A)
Signalling relations curated in SPIKE. Organism: Homo sapiens.

Upstream: ATM regulates (effect not stated) RNF19A by phosphorylation [Matsuoka 2007, PMID 17525332]